7,8-dihydroneopterin triphosphate biosynthesis in Streptococcus pneumoniae (strain CGSP14)

Class: Cofactor biosynthesis

Sub-pathway: 7,8-dihydroneopterin triphosphate from GTP
Step 1 of 1: GTP cyclohydrolase 1, gene folE (SPCG_0304), UniProt B2ISL9, EC 3.5.4.16
  GTP + H2O = 7,8-dihydroneopterin 3'-triphosphate + formate + H(+) [RHEA:17473]
  Evidence for the pathway: by sequence model
